Monoiodotyrosine
Homo sapiens, Comparative Toxicogenomics Database, MeSH D007470

Interactions in context:
- 1,2-dinitrobenzene inhibits the reaction [IYD protein results in increased metabolism of Monoiodotyrosine] (PMID 33352258)
- 1-monomyristin inhibits the reaction [IYD protein results in increased metabolism of Monoiodotyrosine] (PMID 33352258)
- 2,2'-dihydroxy-6,6'-dinaphthyldisulfide inhibits the reaction [IYD protein results in increased metabolism of Monoiodotyrosine] (PMID 33352258)
- 2,2'-methylenebis(4-methyl-6-tert-butylphenol) inhibits the reaction [IYD protein results in increased metabolism of Monoiodotyrosine] (PMID 33352258)
- 2,2'-methylenebis(ethyl-6-tert-butylphenol) inhibits the reaction [IYD protein results in increased metabolism of Monoiodotyrosine] (PMID 33352258)
- 2,4,5-trichlorophenol inhibits the reaction [IYD protein results in increased metabolism of Monoiodotyrosine] (PMID 33352258)
- 2,4-bis(alpha,alpha-dimethylbenzyl)phenol inhibits the reaction [IYD protein results in increased metabolism of Monoiodotyrosine] (PMID 33352258)
- 2,4-di-tert-butylphenol inhibits the reaction [IYD protein results in increased metabolism of Monoiodotyrosine] (PMID 33352258)
- 2,6-di-tert-butylphenol inhibits the reaction [IYD protein results in increased metabolism of Monoiodotyrosine] (PMID 33352258)
- 3,3',4',5-tetrachlorosalicylanilide inhibits the reaction [IYD protein results in increased metabolism of Monoiodotyrosine] (PMID 33352258)
- 3-nitrotyrosine inhibits the reaction [IYD protein results in increased metabolism of Monoiodotyrosine] (PMID 33352258)
- 4-nonylphenol inhibits the reaction [IYD protein results in increased metabolism of Monoiodotyrosine] (PMID 33352258)
- 4-octylphenol inhibits the reaction [IYD protein results in increased metabolism of Monoiodotyrosine] (PMID 33352258)
- 4-tert-octylphenol inhibits the reaction [IYD protein results in increased metabolism of Monoiodotyrosine] (PMID 33352258)
- 6-O-palmitoylascorbic acid inhibits the reaction [IYD protein results in increased metabolism of Monoiodotyrosine] (PMID 33352258)
- acid red 337 inhibits the reaction [IYD protein results in increased metabolism of Monoiodotyrosine] (PMID 33352258)
- Allura Red AC Dye inhibits the reaction [IYD protein results in increased metabolism of Monoiodotyrosine] (PMID 33352258)
- Benzalkonium Compounds inhibits the reaction [IYD protein results in increased metabolism of Monoiodotyrosine] (PMID 33352258)
- bisphenol A diglycidyl ether inhibits the reaction [IYD protein results in increased metabolism of Monoiodotyrosine] (PMID 33352258)
- Bithionol inhibits the reaction [IYD protein results in increased metabolism of Monoiodotyrosine] (PMID 33352258)
- brilliant blue inhibits the reaction [IYD protein results in increased metabolism of Monoiodotyrosine] (PMID 33352258)
- Bromphenol Blue inhibits the reaction [IYD protein results in increased metabolism of Monoiodotyrosine] (PMID 33352258)
- Cetrimonium inhibits the reaction [IYD protein results in increased metabolism of Monoiodotyrosine] (PMID 33352258)
- cetyl sulfate inhibits the reaction [IYD protein results in increased metabolism of Monoiodotyrosine] (PMID 33352258)
- Chlordecone inhibits the reaction [IYD protein results in increased metabolism of Monoiodotyrosine] (PMID 33352258)
- Chlorhexidine inhibits the reaction [IYD protein results in increased metabolism of Monoiodotyrosine] (PMID 33352258)
- C.I. Acid Red 114 inhibits the reaction [IYD protein results in increased metabolism of Monoiodotyrosine] (PMID 33352258)
- Clomiphene inhibits the reaction [IYD protein results in increased metabolism of Monoiodotyrosine] (PMID 33352258)
- DDT inhibits the reaction [IYD protein results in increased metabolism of Monoiodotyrosine] (PMID 33352258)
- dexon (fungicide), sodium salt inhibits the reaction [IYD protein results in increased metabolism of Monoiodotyrosine] (PMID 33352258)
- di-2-(ethylhexyl)phosphoric acid inhibits the reaction [IYD protein results in increased metabolism of Monoiodotyrosine] (PMID 33352258)
- Dibutyl Phthalate inhibits the reaction [IYD protein results in increased metabolism of Monoiodotyrosine] (PMID 33352258)
- dichlone inhibits the reaction [IYD protein results in increased metabolism of Monoiodotyrosine] (PMID 33352258)
- Dichlorophen inhibits the reaction [IYD protein results in increased metabolism of Monoiodotyrosine] (PMID 33352258)
- Dicofol inhibits the reaction [IYD protein results in increased metabolism of Monoiodotyrosine] (PMID 33352258)
- didecyldimethylammonium inhibits the reaction [IYD protein results in increased metabolism of Monoiodotyrosine] (PMID 33352258)
- dinocap inhibits the reaction [IYD protein results in increased metabolism of Monoiodotyrosine] (PMID 33352258)
- Dioctyl Sulfosuccinic Acid inhibits the reaction [IYD protein results in increased metabolism of Monoiodotyrosine] (PMID 33352258)
- Direct Red 81 inhibits the reaction [IYD protein results in increased metabolism of Monoiodotyrosine] (PMID 33352258)
- dodecylbenzenesulfonic acid inhibits the reaction [IYD protein results in increased metabolism of Monoiodotyrosine] (PMID 33352258)
- dodecyltrimethylammonium inhibits the reaction [IYD protein results in increased metabolism of Monoiodotyrosine] (PMID 33352258)
- Eosine I Bluish inhibits the reaction [IYD protein results in increased metabolism of Monoiodotyrosine] (PMID 33352258)
- Eosine Yellowish-(YS) inhibits the reaction [IYD protein results in increased metabolism of Monoiodotyrosine] (PMID 33352258)
- Fast Green FCF inhibits the reaction [IYD protein results in increased metabolism of Monoiodotyrosine] (PMID 33352258)
- fluorophene inhibits the reaction [IYD protein results in increased metabolism of Monoiodotyrosine] (PMID 33352258)
- heptylparaben inhibits the reaction [IYD protein results in increased metabolism of Monoiodotyrosine] (PMID 33352258)
- isostearic acid inhibits the reaction [IYD protein results in increased metabolism of Monoiodotyrosine] (PMID 33352258)
- IYD protein results in increased metabolism of Monoiodotyrosine (PMID 33352258)
- Kathon 930 inhibits the reaction [IYD protein results in increased metabolism of Monoiodotyrosine] (PMID 33352258)
- lauryl gallate inhibits the reaction [IYD protein results in increased metabolism of Monoiodotyrosine] (PMID 33352258)
- Linoleic Acid inhibits the reaction [IYD protein results in increased metabolism of Monoiodotyrosine] (PMID 33352258)
- Masoprocol inhibits the reaction [IYD protein results in increased metabolism of Monoiodotyrosine] (PMID 33352258)
- methylbenzethonium chloride inhibits the reaction [IYD protein results in increased metabolism of Monoiodotyrosine] (PMID 33352258)
- Methylene Blue inhibits the reaction [IYD protein results in increased metabolism of Monoiodotyrosine] (PMID 33352258)
- methyl linoleate inhibits the reaction [IYD protein results in increased metabolism of Monoiodotyrosine] (PMID 33352258)
- monoolein inhibits the reaction [IYD protein results in increased metabolism of Monoiodotyrosine] (PMID 33352258)
- morin inhibits the reaction [IYD protein results in increased metabolism of Monoiodotyrosine] (PMID 33352258)
- Myristic Acid inhibits the reaction [IYD protein results in increased metabolism of Monoiodotyrosine] (PMID 33352258)
- N-dodecylmorpholine inhibits the reaction [IYD protein results in increased metabolism of Monoiodotyrosine] (PMID 33352258)
- Nitrofurazone inhibits the reaction [IYD protein results in increased metabolism of Monoiodotyrosine] (PMID 33352258)
- octyl gallate inhibits the reaction [IYD protein results in increased metabolism of Monoiodotyrosine] (PMID 33352258)
- Oleic Acid inhibits the reaction [IYD protein results in increased metabolism of Monoiodotyrosine] (PMID 33352258)
- o-Phthalaldehyde inhibits the reaction [IYD protein results in increased metabolism of Monoiodotyrosine] (PMID 33352258)
- Palmitic Acid inhibits the reaction [IYD protein results in increased metabolism of Monoiodotyrosine] (PMID 33352258)
- perfluorodecanoic acid inhibits the reaction [IYD protein results in increased metabolism of Monoiodotyrosine] (PMID 33352258)
- perfluorooctane sulfonic acid inhibits the reaction [IYD protein results in increased metabolism of Monoiodotyrosine] (PMID 33352258)
- perfluoroundecanoic acid inhibits the reaction [IYD protein results in increased metabolism of Monoiodotyrosine] (PMID 33352258)
- Riboflavin inhibits the reaction [IYD protein results in increased metabolism of Monoiodotyrosine] (PMID 33352258)
- Sodium Dodecyl Sulfate inhibits the reaction [IYD protein results in increased metabolism of Monoiodotyrosine] (PMID 33352258)
- sodium laureth sulfate inhibits the reaction [IYD protein results in increased metabolism of Monoiodotyrosine] (PMID 33352258)
- Sodium Tetradecyl Sulfate inhibits the reaction [IYD protein results in increased metabolism of Monoiodotyrosine] (PMID 33352258)
- Tamoxifen inhibits the reaction [IYD protein results in increased metabolism of Monoiodotyrosine] (PMID 33352258)
- tetrabromobisphenol A inhibits the reaction [IYD protein results in increased metabolism of Monoiodotyrosine] (PMID 33352258)
- tetrachlorodian inhibits the reaction [IYD protein results in increased metabolism of Monoiodotyrosine] (PMID 33352258)
- tetradecyltrimethylammonium inhibits the reaction [IYD protein results in increased metabolism of Monoiodotyrosine] (PMID 33352258)
- texapon TH inhibits the reaction [IYD protein results in increased metabolism of Monoiodotyrosine] (PMID 33352258)
- Tinopal CBS-X inhibits the reaction [IYD protein results in increased metabolism of Monoiodotyrosine] (PMID 33352258)
- tribromsalan inhibits the reaction [IYD protein results in increased metabolism of Monoiodotyrosine] (PMID 33352258)
- Triclosan inhibits the reaction [IYD protein results in increased metabolism of Monoiodotyrosine] (PMID 33352258)
- triflumizol inhibits the reaction [IYD protein results in increased metabolism of Monoiodotyrosine] (PMID 33352258)
- trioctylmethylammonium inhibits the reaction [IYD protein results in increased metabolism of Monoiodotyrosine] (PMID 33352258)
- Troglitazone inhibits the reaction [IYD protein results in increased metabolism of Monoiodotyrosine] (PMID 33352258)
